MNXR201959: reaction in the MetaNetX namespace

Reaction: PMF (MNXM01) [side 1] + ADP (MNXM40333) [side 1] + dAMP (MNXM432) [side 2] = PMF (MNXM01) [side 2] + ADP (MNXM40333) [side 2] + dAMP (MNXM432) [side 1]
Mass and charge balanced. Transport between compartments.
Compounds:
- PMF (MNXM01; mnx:PMF), H, charge 1, SMILES [H+]
- ADP (MNXM40333; chebi:456216), C10H12N5O10P2, charge -3, SMILES NC1=NC=NC2=C1N=CN2[C@@H]1O[C@H](COP(=O)([O-])OP(=O)([O-])[O-])[C@@H](O)[C@H]1O
- dAMP (MNXM432; chebi:58245), C10H12N5O6P, charge -2, SMILES NC1=NC=NC2=C1N=CN2[C@H]1C[C@H](O)[C@@H](COP(=O)([O-])[O-])O1

The same reaction in each source database:
- Rhea 73675: dAMP(in) + ADP(out) + H(+)(out) = dAMP(out) + ADP(in) + H(+)(in)
